Possible Homo sapiens genes, matched automatically to the figure's text: B3GALT5, EGFR, CD44, ST2, FUT2, FAS, CAV1, FADD, CTNNB1, CASP3, ST3GAL2

Caption: The critical roles of β3GalT5 and the globo-series GSLs in regulating the apoptosis and survival of breast carcinoma cells. A schematic diagram suggesting that in the absence of β3GalT5, the expressions of SSEA3, SSEA4, and Globo-H are down-regulated, leading to the dissociation of RIP from the FAK complex. The released RIP is then associated with FADD to facilitate the FAS-mediated cell apoptosis through caspase-8 and -3 activation and FAK degradation. On the contrary, in the presence of β3GalT5, SSEA3, SSEA4, and Globo-H are up-regulated and associated with CAV1/FAK/AKT/RIP to form a complex on membrane microdomain and prevent the activation of caspase-3 leading to breast carcinoma cell survival and metastasis. As indicated in the experiment, SSEA3/SSEA4 is more associated with CAV1, while SSEA3/Globo-H is more associated with FAK.
Paper: Signaling pathway of globo-series glycosphingolipids and β1,3-galactosyltransferase V (β3GalT5) in breast cancer. Po-Kai Chuang, et al. Proc Natl Acad Sci U S A. 2019 Feb 26;116(9):3518-3523. PMC6397564, F6
Pathway figure: Critical roles of B3GalT5 and the globo-series GSLs in regulating the apoptosis and survival of breast carcinoma cells
